One subsystem of iLJ478, a genome-scale metabolic model of Thermotoga maritima MSB8: 8 reactions and 8 genes.

1. Aspartate kinase, EC 2.7.2.4
   L-Aspartate + ATP <-> 4-Phospho-L-aspartate + ADP  (cytosol)
   Genes: TM1518 or TM0547
   Rhea 23779, 23777; KEGG R00480; MetaNetX MNXR96085

2. Aspartate-semialdehyde dehydrogenase, EC 1.2.1.11
   L-Aspartate 4-semialdehyde + NADP+ + Phosphate <-> 4-Phospho-L-aspartate + H+ + NADPH  (cytosol)
   Genes: TM1523
   Rhea 24285, 24284; KEGG R02291; MetaNetX MNXR96039

3. Homoserine dehydrogenase (NADPH), EC 1.1.1.3
   L-Homoserine + NADP+ <-> L-Aspartate 4-semialdehyde + H+ + NADPH  (cytosol)
   Genes: TM0547
   Rhea 15761, 15764; KEGG R01775; MetaNetX MNXR100734

4. Homoserine kinase, EC 2.7.1.39
   ATP + L-Homoserine -> ADP + H+ + O-Phospho-L-homoserine  (cytosol)
   Genes: TM0545
   Rhea 13985, 13987; KEGG R01771; MetaNetX MNXR100737

5. Threonine synthase, EC 4.2.3.1
   H2O + O-Phospho-L-homoserine -> Phosphate + L-Threonine  (cytosol)
   Genes: TM0546
   Rhea 10842, 10841; KEGG R01466; MetaNetX MNXR104846

6. L-threonine deaminase, EC 4.3.1.19
   L-Threonine -> 2-Oxobutanoate + Ammonium  (cytosol)
   Genes: TM0356
   Rhea 22108, 22111; KEGG R00996; MetaNetX MNXR104714

7. Threonyl-tRNA synthetase, EC 6.1.1.3
   ATP + L-Threonine + TRNA(Thr) -> AMP + Diphosphate + L-Threonyl-tRNA(Thr)  (cytosol)
   Genes: thrS [TM0740]
   KEGG R03663; MetaNetX MNXR104848

8. L-allo-Threonine Aldolase
   L-Allo-threonine <-> Acetaldehyde + Glycine  (cytosol)
   Genes: TM1744

Genes: TM1523, TM1518, TM0547, TM0545, TM0356, TM1744, TM0546, thrS

Subsystem: Threonine Metabolism